LIN28B Enhanced STAT3 Signaling Regulates Inflammatory Response and Chemotherapeutic Resistance in Cholangiocytes
LIN28B Enhanced STAT3 Signaling Regulates Inflammatory Response and Chemotherapeutic Resistance in Cholangiocytes. Nattapong Puthdee, et al. Asian Pac J Cancer Prev. 2021 Nov;22(11):3671-3678. PMC9068185, F4

Propose a Potential Mechanism of LIN28B Induces Reactive Cholangiocytes. The diagram can be drawn by following the molecular cholangiopathy together with our findings. LIN28B would be activated follow by quiescence cholangiocyte exposed oncogenic inducing factors. The let-7 targets, IL-6 was subsequently upregulated in the context of LIN28B expression. The activated STAT3 signaling pathway resulted in transcription of IL-6 and it would turn to activate and create the inflammatory feedback loop, LIN28B/let-7/IL-6/STAT3. The effects of inflammatory cytokines on chemoresistance can be applied in LIN28B-overexpressing cholangiocytes by which their effects have been suggested to be involved in the promotion of chemoresistance by inducing pro-survival signals. Moreover, as a function of STAT3 could be applied in our context by which STAT3 primarily confers the chemotherapeutic resistance by inducing expression of several genes that play important functions in anti-apoptosis, cell proliferation, and as well as detoxifying ALDH enzyme
